A compound

[Properties]
* Formula: C22H28FO8P. 2Na
* Exact mass: 516.1301
* Mol weight: 516.40

This compound is Dexamethasone sodium phosphate.
KEGG compound C08175

[Comment]
* Same as: D00975

[Cross-references]
* CAS: 2392-39-4
* PubChem: 10375
